Steroids and derivatives
========================

SwissLipids category SLM:000500463.
Parent class: Lipid
SMILES: C12C(C3C(C(CC3)*)(C)CC1)CCC4C2(CCCC4)C
ChEBI: CHEBI:35341
Subclasses: Sterol esters; Cholestane derivatives; Ergostane derivatives; Androstane derivatives; Lanostane derivatives; Pregnane derivatives; Estrane derivatives; Cholane derivatives; Stigmastane derivatives